Subunit: ERGIC3
Organism: Homo sapiens

Complexes listed under this subunit:
- Erv41p/Erv46p complex: ERGIC2, ERGIC3 [Compleat, ComplexPortal, hu.MAP2; PMID 31142615, 14755292, 11157978]